Pdcd1lg2: innate immunity interactions
Curated in InnateDB. Organism: Mus musculus.

Pdcd1lg2 interacts with Pdcd1 (physical association). surface plasmon resonance, PMID 12719480